propham
Danio rerio, Comparative Toxicogenomics Database, MeSH C100175

Propham results in increased expression of mRNA:
- vtg1, vtg2 (PMID 33352482)
